Possible metabolic pathway of protopanaxatriol ginsenosides by human intestinal bacteria in the gastrointestinal tract after oral administration
Metabolism and drug interactions of Korean ginseng based on the pharmacokinetic properties of ginsenosides: Current status and future perspectives. Jong Dae Park, et al. J Ginseng Res. 2024 Mar 04;48(3). PMC11068998, F4

The possible metabolic pathway of protopanaxatriol ginsenosides by human intestinal bacteria in the gastrointestinal tract after oral administration. G: ginsenoside, PPT: protopanaxatriol

Text mining of the figure suggests these Homo sapiens genes: GATA1, SOS1, TLE1, PPP5C, PPT1
